CET1 (SGD:S000006149)
GO-CAM causal activity model. Organism: Saccharomyces cerevisiae S288C.

Annotated activities:
- CET1 acts in positive regulation of transcription elongation by RNA polymerase II [PMID 24172134]
- CET1 acts in positive regulation of protein localization to nucleus [PMID 24205062]
- CET1 acts in 7-methylguanosine mRNA capping [PMID 9345280]
- CET1 has polynucleotide 5'-phosphatase activity [PMID 9345280]
Other statements:
- CET1 (part of mRNA capping enzyme complex) [PMID 9710603]